Reaction catalysed:
- 4-acetamidobutanoate + H2O = 4-aminobutanoate + acetate
Rhea reactions: 4-acetamidobutanoate + H2O = 4-aminobutanoate + acetate (RHEA:15897); 5-acetamidopentanoate + H2O = 5-aminopentanoate + acetate (RHEA:42512)

This is EC 3.5.1.63, 4-acetamidobutyrate deacetylase.
Class: Hydrolases (EC 3.-.-.-) > Acting on carbon-nitrogen bonds, other than peptide bonds (EC 3.5.-.-) > In linear amides (EC 3.5.1.-)
Comments:
- Also acts on N-acetyl-beta-alanine and 5-acetamidopentanoate.
